nitroglycerin + NADPH = 1,2-dinitroglycerol + nitrite + NADP(+)
Rhea reaction RHEA:80131

Left side:
- nitroglycerin: CHEBI:28787; formula C3H5N3O9, charge 0; SMILES O=[N+]([O-])OCC(CO[N+](=O)[O-])O[N+](=O)[O-]
- NADPH [NADPH(4−)]: CHEBI:57783; formula C21H26N7O17P3, charge -4; SMILES NC(=O)C1=CN([C@@H]2O[C@H](COP(=O)([O-])OP(=O)([O-])OC[C@H]3O[C@@H](n4cnc5c(N)ncnc54)[C@H](OP(=O)([O-])[O-])[C@@H]3O)[C@@H](O)[C@H]2O)C=CC1
Right side:
- 1,2-dinitroglycerol: CHEBI:18898; formula C3H6N2O7, charge 0; SMILES O=[N+]([O-])OCC(CO)O[N+](=O)[O-]
- nitrite: CHEBI:16301; formula NO2, charge -1; SMILES O=N[O-]
- NADP(+) [NADP(3−)]: CHEBI:58349; formula C21H25N7O17P3, charge -3; SMILES NC(=O)c1ccc[n+]([C@@H]2O[C@H](COP(=O)([O-])OP(=O)([O-])OC[C@H]3O[C@@H](n4cnc5c(N)ncnc54)[C@H](OP(=O)([O-])[O-])[C@@H]3O)[C@@H](O)[C@H]2O)c1
Reaction SMILES (left to right): O=[N+]([O-])OCC(CO[N+](=O)[O-])O[N+](=O)[O-].NC(=O)C1=CN([C@@H]2O[C@H](COP(=O)([O-])OP(=O)([O-])OC[C@H]3O[C@@H](N4C=NC5=C4N=CN=C5N)[C@H](OP(=O)([O-])[O-])[C@@H]3O)[C@@H](O)[C@H]2O)C=CC1>>O=[N+]([O-])OCC(CO)O[N+](=O)[O-].O=N[O-].NC(=O)C1=CC=C[N+]([C@@H]2O[C@H](COP(=O)([O-])OP(=O)([O-])OC[C@H]3O[C@@H](N4C=NC5=C4N=CN=C5N)[C@H](OP(=O)([O-])[O-])[C@@H]3O)[C@@H](O)[C@H]2O)=C1
Status: approved, chemically balanced.
Cross-references: MetaCyc R203-RXN

Enzymes curated in Swiss-Prot (1 proteins, 1 organisms):
- Enterobacter cloacae: onr, Pentaerythritol tetranitrate reductase (P71278; physiological direction left-to-right; curator inference; PMID:8932320)

Literature: PMID:9371434
